A biochemical reaction

[Equation]
Protein N(pi)-phospho-L-histidine + Arbutin <=> Protein histidine + Arbutin 6-phosphate

[Compounds]
Protein histidine (C00615, C7H8N4O2R2)
Protein N(pi)-phospho-L-histidine (C04261, C7H9N4O5PR2)
Arbutin (C06186, C12H16O7)
Arbutin 6-phosphate (C06187, C12H17O10P)

[Substrate-product pairs]
Arbutin / Arbutin 6-phosphate (RC00017)
Protein histidine / Protein N(pi)-phospho-L-histidine (RC03206)

[Pathways]
Glycolysis / Gluconeogenesis (map00010)

Name of this reaction: protein-N(pi)-phosphohistidine:arbutin 6-phosphotransferase
KEGG reaction R05132

[Enzymes]
(EC 2.7.1.-)

[Orthologs]
beta-glucoside (arbutin/salicin/cellobiose) PTS system EIICB component (ascF, K02753): E. coli ascF
sugar PTS system EIIA component (crr, K02777): E. coli crr
